Reaction class: C2b-C2y:*-O2x:C2b+C5a-C2b+C5x; C8x-C8y:*-O1a:C8x+C8y-C8x+C8y; O1a-O2x:*-C2y:C8y-C8y
KEGG reaction class RC02001 (atom-type changes at the reaction centre, the different atoms and the matched atoms)

Substrate-product pairs
- Naringenin chalcone / Aureusidin
- Bracteatin / Eriodictyol chalcone
- 2',4,4',6'-Tetrahydroxychalcone 4'-O-glucoside / Aureusidin 6-O-glucoside
- 2',3,4,4',6'-Peptahydroxychalcone 4'-O-glucoside / Bracteatin 6-O-glucoside

Reactions
- Naringenin chalcone + Oxygen <=> Aureusidin + H2O (R07224)
- Eriodictyol chalcone + Oxygen <=> Bracteatin + H2O (R08005)
- 2',4,4',6'-Tetrahydroxychalcone 4'-O-glucoside + Oxygen <=> Aureusidin 6-O-glucoside + H2O (R08008)
- 2',3,4,4',6'-Peptahydroxychalcone 4'-O-glucoside + Oxygen <=> Bracteatin 6-O-glucoside + H2O (R08009)

Pathways
- Flavonoid biosynthesis (rn00941)
- Biosynthesis of secondary metabolites (rn01110)

Orthologs
- aureusidin synthase [EC:1.21.3.6] (K13079)
